Top2b (MGI:MGI:98791)
GO-CAM causal activity model. Organism: Mus musculus.

Annotated activities:
- Top2b acts causally upstream of or within forebrain development (results in development of cerebral cortex) [mutant phenotype: PMID 12773624]
- Top2b acts causally upstream of or within neuron migration (occurs in cerebral cortex; results in movement of CNS neuron (sensu Vertebrata)) [mutant phenotype: PMID 12773624]
- Top2b acts causally upstream of or within axonogenesis [mutant phenotype: PMID 10615047]
Other statements:
- Top2b (located in not chromosome) [direct assay: PMID 11835579]
- Top2b (located in nucleus) [direct assay: PMID 9224616]